RHEA:69096: 4-methylsulfanyl-2-oxobutanoate + L-kynurenine = kynurenate + L-methionine + H2O

Participants:
- 4-methylsulfanyl-2-oxobutanoate [4-methylthio-2-oxobutanoate]: CHEBI:16723; formula C5H7O3S, charge -1; SMILES CSCCC(=O)C(=O)[O-]
- L-kynurenine [L-kynurenine zwitterion]: CHEBI:57959; formula C10H12N2O3, charge 0; SMILES Nc1ccccc1C(=O)C[C@H]([NH3+])C(=O)[O-]
- kynurenate: CHEBI:58454; formula C10H6NO3, charge -1; SMILES O=C([O-])c1cc(O)c2ccccc2n1
- L-methionine [L-methionine zwitterion]: CHEBI:57844; formula C5H11NO2S, charge 0; SMILES CSCC[C@H]([NH3+])C(=O)[O-]
- H2O [water]: CHEBI:15377; formula H2O, charge 0; SMILES O
Reaction SMILES (left to right): CSCCC(=O)C(=O)[O-].NC1=CC=CC=C1C(=O)C[C@H]([NH3+])C(=O)[O-]>>O=C([O-])C1=NC2=C(C=CC=C2)C(O)=C1.CSCC[C@H]([NH3+])C(=O)[O-].[H]O[H]
Status: approved, chemically balanced.
Comment: Mutli-step reaction: RHEA:69100 + RHEA:42452

Enzymes curated in Swiss-Prot (4 proteins, 4 organisms):
- Homo sapiens (Human): AADAT, Kynurenine/alpha-aminoadipate aminotransferase, mitochondrial (Q8N5Z0; physiological direction left-to-right; experimental; PMID:18620547)
- Bos taurus (Bovine): AADAT, Kynurenine/alpha-aminoadipate aminotransferase, mitochondrial (Q5E9N4; physiological direction left-to-right; by similarity)
- Mus musculus (Mouse): Aadat, Kynurenine/alpha-aminoadipate aminotransferase, mitochondrial (Q9WVM8; physiological direction left-to-right; by similarity)
- Rattus norvegicus (Rat): Aadat, Kynurenine/alpha-aminoadipate aminotransferase, mitochondrial (Q64602; physiological direction left-to-right; by similarity)

Literature: PMID:18620547
